# 3beta-hydroxysteroid-4alpha-carboxylate:NAD+ 3-oxidoreductase (decarboxylating)
KEGG reaction R12366

[Equation]
3beta-Hydroxysteroid-4alpha-carboxylate + NAD+ <=> 3-Oxosteroid + NADH + CO2 + H+

[Compounds]
NAD+ (C00003, C21H28N7O14P2)
NADH (C00004, C21H29N7O14P2)
CO2 (C00011, CO2)
H+ (C00080, H)
3-Oxosteroid (C01876, C19H30O)
3beta-Hydroxysteroid-4alpha-carboxylate (C22111, C20H32O3)

[Substrate-product pairs]
3-Oxosteroid / 3beta-Hydroxysteroid-4alpha-carboxylate (RC03536)

[Enzymes]
3beta-hydroxysteroid-4alpha-carboxylate 3-dehydrogenase (decarboxylating) (EC 1.1.1.170)
plant 3beta-hydroxysteroid-4alpha-carboxylate 3-dehydrogenase (decarboxylating) (EC 1.1.1.418)
